MNXR123521: cis-delta13-3-hydroxyC32:1-[acyl-carrier protein] dehydratase

Reaction: O-[S-(3R-hydroxy-13Z-dotriacontenoylpantetheine)-4'-phosphoryl]-L-serine residue (MNXM11075) = O-[S-(2E,13Z-dotriacontadienoylpantetheine)-4'-phosphoryl]-L-serine residue (MNXM13123) + H2O (WATER)
Mass and charge balanced.
Compounds:
- O-[S-(3R-hydroxy-13Z-dotriacontenoylpantetheine)-4'-phosphoryl]-L-serine residue (MNXM11075; chebi:87870), C46H85N3O10PS*2, charge -1, SMILES [*]N[C@@H](COP(=O)([O-])OCC(C)(C)[C@@H](O)C(=O)NCCC(=O)NCCSC(=O)C[C@H](O)CCCCCCCCC/C=C\CCCCCCCCCCCCCCCCCC)C([*])=O
- O-[S-(2E,13Z-dotriacontadienoylpantetheine)-4'-phosphoryl]-L-serine residue (MNXM13123; chebi:87871), C46H83N3O9PS*2, charge -1, SMILES [*]N[C@@H](COP(=O)([O-])OCC(C)(C)[C@@H](O)C(=O)NCCC(=O)NCCSC(=O)/C=C/CCCCCCCCC/C=C\CCCCCCCCCCCCCCCCCC)C([*])=O
- H2O (WATER; mnx:WATER), H2O, charge 0, SMILES [H]O[H]
EC numbers: 4.2.1.M1

The same reaction in each source database:
- MetaCyc RXN1G-279: a cis-delta13-3-hydroxyC32:1-[acp] => a trans-delta2-cis-delta13-C32:2-[acp] + H2O
- ModelSEED rxn26605 (cis-delta13-3-hydroxyC32:1-[acyl-carrier protein] dehydratase; RXN1G-279.c): a cis-delta13-3-hydroxyC32:1-[acp] = H2O + a trans-delta2-cis-delta13-C32:2-[acp]
